# Suoliviridae DNA polymerase
KEGG ortholog K26722
Symbol: pol

Functional classification:
  KEGG Orthology (KO) > Not Included in Pathway or Brite > Unclassified: genetic information processing > Viral proteins
